Candidate Homo sapiens genes, from OCR of the figure and alias matching: CYP3A4, SULT2A1, BAAT, UGT1A1

Caption: Schematic overview of previously reported metabolic pathways of LCA and CDCA in the liver. The hydrophobicity indices also are presented if the data were available from the literature. Conjugation pathways are only shown for LCA and CDCA, but other bile acids are also subject to glycine-, taurine-, sulfate-, or glucuronide-conjugation. (H) major pathway in humans; (R) major pathway in rats; 3-KCA, 3-ketocholic acid; 6-KLCA, 6-ketolithocholic acid; BAAT, bile acid:amino acid transferase; BACS, bile acid:coA synthase; CA, cholic acid; CDCA, chenodeoxycholic acid; CDCA-Gluc, chenodeoxycholic acid-glucuronide; CDCA-S, chenodeoxycholic acid-sulfate; CYP, cytochrome P450; GCDCA, glycochenodeoxycholic acid; GLCA, glycolithocholic acid; HCA, hyocholic acid; HDCA, hyodeoxycholic acid; ILCA, isolithocholic acid; LCA, lithocholic acid; LCA-Gluc, lithocholic acid-glucuronide; LCA-S, lithocholic acid-sulfate; αMCA, α-muricholic acid; βMCA, β-muricholic acid; γMCA, γ-muricholic acid; MDCA, murideoxycholic acid; SULT, sulfotransferase; TCDCA, taurochenodeoxycholic acid; TLCA, taurolithocholic acid; TLCA-S, taurolithocholic acid-sulfate; UDCA, ursodeoxycholic acid; UGT, UDP glucuronosyltransferase.
Paper: Sandwich-Cultured Hepatocytes as a Tool to Study Drug Disposition and Drug-Induced Liver Injury. KYUNGHEE YANG, et al. J Pharm Sci. ;105(2):443-459. PMC4894499, F3
Pathway figure: Sandwich-Cultured Hepatocytes as a Tool to Study Drug Disposition and Drug-Induced Liver Injury
